EC 1.18.1.2: ferredoxin-NADP+ reductase (BRENDA) (part 10 of 18)
Reaction: 2 reduced ferredoxin + NADP+ + H+ = 2 oxidized ferredoxin + NADPH

kcat (continued):
- 3.2 s-1 for NADPH (with 2,6-dichlorophenolindophenol as cosubstrate, at pH 7.0 and 25°C); Arabidopsis thaliana [Koskela 2018]
- 3.53 s-1 for Fe(III)-EDTA (in the presence of 0.15 mM Fe(III)-EDTA, in the presence of 0.15 mM FAD, in 50 mM sodium phosphate (pH 7.0), at 25°C); Escherichia coli [Takeda 2010]
- 3.7 s-1 for NADPH (NADPH cytochrome c reductase activity, flavodoxin); Trichormus variabilis [Pueyo 1989]
- 3.7 s-1 for oxidized ferredoxin (mutant with an insertion of the iloop of Pisum sativum enzyme plus deletion of residue W248, pH 8.0, 30°C); Escherichia coli [Musumeci 2011]
- 3.8 s-1 for NADPH (in an assay using K3Fe(CN)6 as electron acceptor for mutant H286K); Plasmodium falciparum [Crobu 2009]
- 3.82 s-1 for NADPH (for FprB in a flavin free assay, using K3Fe(CN)6 as electron acceptor); Pseudomonas putida [Yeom 2009b]
- 30.6 s-1 for reduced flavodoxin (pH 8.0, 13°C, wild-type enzyme); Pisum sativum [Nogues 2004]
- 31 s-1 for NADH (mutant T155G/A160T/L263P/Y303S, called PP3CT); Anabaena sp. [Peregrina 2009]
- 32 s-1 for reduced ferredoxin (pH 8.0, 13°C, mutant Y303F); Anabaena sp. [Nogues 2004]
- 32.2 s-1 for reduced ferredoxin II (wild-type cofactor, pH 7.5, 25°C); Equisetum arvense [Teshima 2003]
- 32.7 s-1 for oxidized ferredoxin (mutant lacking the beta-hairpin, pH 8.0, 30°C); Pisum sativum [Musumeci 2011]
- 34.7 s-1 for NADH (pH 7, 25°C); Chlorobaculum tepidum [Ittarat 2021]
- 35 s-1 for 2,6-dichlorophenolindophenol (native enzyme, pH 8.0, 30°C); Chlamydomonas reinhardtii [Decottignies 2003]
- 35 s-1 for NADPH (mutant T155G/A160T/L263P/R264P/G265P, called PP5); Anabaena sp. [Peregrina 2009]
- 35.4 s-1 for NADPH (ferredoxin reduction, pH 7.0, 24°C); Bacillus subtilis [Seo 2004]
- 35.9 s-1 for oxidized ferredoxin (mutant with additional tryptophan residue at the C-terminus, pH 8.0, 30°C); Pisum sativum [Musumeci 2011]
- 36.8 s-1 for reduced ferredoxin II (ferredoxin mutant D64N pH 7.5, 25°C); Equisetum arvense [Teshima 2003]
- 360.5 s-1 for NADPH (mutant with additional tryptophan residue at the C-terminus, pH 8.0, 30°C); Pisum sativum [Musumeci 2011]
- 37 s-1 for 2,6-dichlorophenolindophenol (recombinant enzyme, pH 8.0, 30°C); Chlamydomonas reinhardtii [Decottignies 2003]
- 37.61 s-1 for NADPH (for FprA with FMN as cofactor, using Fe(III)-citrate as electron acceptor); Pseudomonas putida [Yeom 2009a]
- 374.3 s-1 for NADPH (wild-type, pH 8.0, 30°C); Pisum sativum [Musumeci 2011]
- 38 s-1 for reduced flavodoxin (recombinant mutant E139D, pH 8.0, 25°C, ionic strength of 28 mM); Anabaena sp. [Faro 2002]
- 38.1 s-1 for reduced flavodoxin (mutant bearing a truncated N-terminal domain beginning after the KISKK domain, pH 7.5, temperature not specified in the publication); Triticum aestivum [Bowsher 2011]
- 38.2 s-1 for NADPH (wild-type, pH 8.0, 30°C); Escherichia coli [Musumeci 2011]
- 38.5 s-1 for NADPH (mutant T155G/A160T/L263P/Y303S, called PP3CT); Anabaena sp. [Peregrina 2009]
- 4 s-1 for reduced flavodoxin (pH 8.0, 13°C, mutant Y308F); Pisum sativum [Nogues 2004]
- 4.51 s-1 for NADPH (for FprB in a flavin free assay, using 2,6-dichlorophenolindophenol as electron acceptor); Pseudomonas putida [Yeom 2009b]
- 4.59 s-1 for NADH (for FprB in a flavin free assay, using 2,6-dichlorophenolindophenol as electron acceptor); Pseudomonas putida [Yeom 2009b]
- 4.6 s-1 for oxidized ferredoxin (mutant DELTAW248, pH 8.0, 30°C); Escherichia coli [Musumeci 2011]
- 4.77 s-1 for NADPH (for FprA in a flavin free assay, using 2,6-dichlorophenolindophenol as electron acceptor); Pseudomonas putida [Yeom 2009b]
- 42 s-1 for Fe(CN)63- (recombinant enzyme, pH 8.2, 25°C, with NADH); Mycobacterium tuberculosis [Fischer 2002]
- 42.8 s-1 for NADPH (pH 7.0, 25°C, recombinant mutant Y50G); Bacillus subtilis [Seo 2015b]
- 424 s-1 for NADPH (mutant lacking pH 9.0, 25°C); Toxoplasma gondii [Pandini 2006]
- 44.5 s-1 for NADPH (in an assay using K3Fe(CN)6 as electron acceptor for mutant H286A); Plasmodium falciparum [Crobu 2009]
- 45 s-1 for reduced ferredoxin I (pH 7.0, 15°C, recombinant chimeric enzyme); Spinacia oleracea [Aliverti 2004]
- 45.3 s-1 for NADH (mutant with an insertion of the iloop of Pisum sativum enzyme plus deletion of residue W248, pH 8.0, 30°C); Escherichia coli [Musumeci 2011]
- 45.4 s-1 for reduced flavodoxin (mutant bearing lysine to glutamine mutations in the second and third lysine residues of the KISKK domain, pH 7.5, temperature not specified in the publication); Triticum aestivum [Bowsher 2011]
- 470 s-1 for NADPH (wild-type); Toxoplasma gondii [Thomsen-Ziegler 2004]
- 5 s-1 for NADH (mutant with additional tryptophan residue at the C-terminus, pH 8.0, 30°C); Pisum sativum [Musumeci 2011]
- 5.6 s-1 for NADH (for FprA in a flavin free assay, using Fe(III)-EDTA as electron acceptor); Pseudomonas putida [Yeom 2009a]
- 5.99 s-1 for NADPH (for FprA in a flavin free assay, using K3Fe(CN)6 as electron acceptor); Pseudomonas putida [Yeom 2009b]
- 500 s-1 for NADPH (pH 7.0, 15°C, wild-type leaf isozyme, diaphorase activity); Spinacia oleracea [Aliverti 2004]
- 517 s-1 for NADPH (NADPH-ferricyanide diaphorase activity); Trichormus variabilis [Sancho 1988]
- 517 s-1 for NADPH (diaphorase activity); Trichormus variabilis [Pueyo 1989]
- 52.7 s-1 for reduced flavodoxin mutant W57R (using cytochrome c as electron acceptor, for mutant W57R); Anabaena sp. [Goni 2008]
- 520 s-1 for NADPH (electron transfer via the enzyme to oxidized ferredoxin and further to cytochrome c); Escherichia coli [Carrillo 2003]
- 520 s-1 for NADPH (pH 7.0, 15°C, wild-type root isozyme, diaphorase activity); Spinacia oleracea [Aliverti 2004]
- 54.1 s-1 for NADH (mutant DELTAW248, pH 8.0, 30°C); Escherichia coli [Musumeci 2011]
- 540 s-1 for NADPH (wild-type, pH 9.0, 25°C); Toxoplasma gondii [Pandini 2006]
- 55 s-1 for NADPH (in an assay using 2,6-dichlorophenolindophenol as electron acceptor); Plasmodium falciparum [Crobu 2009]
- 550 s-1 for NADPH (electron transfer via the enzyme to K3Fe(CN)6); Spinacia oleracea [Carrillo 2003]
- 56.1 s-1 for NADPH (enzyme in soluble extract, with oxidized 2,6-dichlorophenolindophenol as cosubstrate, at pH 8.0, temperature not specified in the publication); Agarophyton chilense [Vorphal 2017]
- 560 s-1 for NADPH (pH 7.0, 15°C, recombinant chimeric enzyme, diaphorase activity); Spinacia oleracea [Aliverti 2004]
- 58 s-1 for reduced ferredoxin (recombinant mutant E139Q, pH 8.0, 25°C, ionic strength of 100 mM); Anabaena sp. [Faro 2002]
- 59 s-1 for NADPH (recombinant mutant E139K, diaphorase activity with 2,6-dichlorophenolindophenol, pH 8.0, 25°C, ionic strength of 28 mM); Anabaena sp. [Faro 2002]
- 6 s-1 for NADPH (in an assay using 2,6-dichlorophenolindophenol as electron acceptor for mutant H286K); Plasmodium falciparum [Crobu 2009]
- 6.18 s-1 for NADPH (for FprA in a flavin free assay, using Fe(III)-EDTA as electron acceptor); Pseudomonas putida [Yeom 2009a]
- 6.8 s-1 for NADPH (for FprA with FAD as cofactor, using Fe(III)-EDTA as electron acceptor); Pseudomonas putida [Yeom 2009a]
- 600 s-1 for reduced ferredoxin (electron transfer via the enzyme to NADP+); Spinacia oleracea [Carrillo 2003]
- 625 s-1 for NADPH (mutant Q242R); Toxoplasma gondii [Thomsen-Ziegler 2004]
- 63 s-1 for Fe(CN)63- (recombinant enzyme, pH 8.2, 25°C, with NADPH); Mycobacterium tuberculosis [Fischer 2002]
- 65 s-1 for NADPH (using 2-(4-iodophenyl)-3-(4-nitrophenyl)-5-phenyltetrazolium chloride as electron acceptor); Plasmodium falciparum [Balconi 2009]
- 65 s-1 for reduced flavodoxin (mutant bearing a lysine to glutamine mutation in the first lysine residue of the KISKK domain, pH 7.5, temperature not specified in the publication); Triticum aestivum [Bowsher 2011]
- 66.3 s-1 for reduced flavodoxin (mutant bearing a lysine to glutamine mutation in the second lysine residue of the KISKK domain, pH 7.5, temperature not specified in the publication); Triticum aestivum [Bowsher 2011]
- 68 s-1 for NADPH (mutant A266Y, substrate ferricyanide, pH 7.2, 25°C); Rhodobacter capsulatus [Bortolotti 2014]
- 7 s-1 for NADH (wild-type, pH 8.0, 30°C); Pisum sativum [Musumeci 2011]
- 7 s-1 for NADPH (mutant A266Y, substrate 2,6-dichlorophenolindophenol, pH 7.2, 25°C); Rhodobacter capsulatus [Bortolotti 2014]
- 7 s-1 for reduced flavodoxin (pH 8.0, 13°C, mutant Y303F); Anabaena sp. [Nogues 2004]
- 7.13 s-1 for NADPH (for FprA in a flavin free assay, using Fe(III)-citrate as electron acceptor); Pseudomonas putida [Yeom 2009a]
- 7.2 s-1 for NADPH (diaphorase activity, pH 8.0); Rhodobacter capsulatus [Bittel 2003]
- 7.5 s-1 for NADPH (in an assay using K3Fe(CN)6 as electron acceptor for mutant H286L); Plasmodium falciparum [Crobu 2009]
- 7.5 s-1 for NADPH (using cytochrome c as electron acceptor); Plasmodium falciparum [Balconi 2009]
- 7.54 s-1 for NADPH (for FprA with FAD as cofactor, using Fe(III)-citrate as electron acceptor); Pseudomonas putida [Yeom 2009a]
- 7.7 s-1 for reduced ferredoxin (pH 8.0, 13°C, mutant Y308S); Pisum sativum [Nogues 2004]
- 7.71 s-1 for NADH (for FprA with FMN as cofactor, using Fe(III)-citrate as electron acceptor); Pseudomonas putida [Yeom 2009a]
- 70 s-1 for NADPH (in an assay using 2,6-dichlorophenolindophenol as electron acceptor for mutant H286Q); Plasmodium falciparum [Crobu 2009]
- 70 s-1 for reduced ferredoxin (recombinant mutant E139Q, pH 8.0, 25°C, ionic strength of 200 mM); Anabaena sp. [Faro 2002]
- 73.5 s-1 for NADPH (mutant bearing an artificial metal binding site of nine amino acids at the C-terminus, absence of Zn2+, 30°C, pH 8.0); Pisum sativum [Catalano-Dupuy 2006]
- 74.1 s-1 for NADPH (wild-type, 30°C, pH 8.0); Pisum sativum [Catalano-Dupuy 2006]
- 75 s-1 for oxidized ferredoxin (wild-type, pH 8.0, 30°C); Pisum sativum [Musumeci 2011]
- 77 s-1 for NADPH (mutant T155G/A160T/L263P, called PP3); Anabaena sp. [Peregrina 2009]
- 8 s-1 for NADPH (mutant Del267-272, substrate ferricyanide, pH 7.2, 25°C); Rhodobacter capsulatus [Bortolotti 2014]
- 8.21 s-1 for NADH (for FprB in a flavin free assay, using Fe(III)-EDTA as electron acceptor); Pseudomonas putida [Yeom 2009a]
- 8.3 s-1 for reduced flavodoxin (pH 8.0, 13°C, mutant Y308W); Pisum sativum [Nogues 2004]
- 81 s-1 for NADPH (recombinant wild-type enzyme, diaphorase activity with 2,6-dichlorophenolindophenol, pH 8.0, 25°C, ionic strength of 28 mM); Anabaena sp. [Faro 2002]
- 81.5 s-1 for NADPH (wild type enzyme of Anabaena sp.); Anabaena sp. [Peregrina 2009]
- 82 s-1 for reduced ferredoxin I (pH 7.0, 15°C, wild-type leaf isozyme); Spinacia oleracea [Aliverti 2004]
- 85 s-1 for NADPH (using K3Fe(CN)6 as electron acceptor); Plasmodium falciparum [Balconi 2009]
- 86 s-1 for NADPH (enzyme in PBS, with oxidized 2,6-dichlorophenolindophenol as cosubstrate, at pH 8.0, temperature not specified in the publication); Agarophyton chilense [Vorphal 2017]
- 88 s-1 for NADPH (recombinant mutant E139Q, diaphorase activity with 2,6-dichlorophenolindophenol, pH 8.0, 25°C, ionic strength of 28 mM); Anabaena sp. [Faro 2002]
- 89 s-1 for NADPH (recombinant mutant E139D, diaphorase activity with 2,6-dichlorophenolindophenol, pH 8.0, 25°C, ionic strength of 28 mM); Anabaena sp. [Faro 2002]
- 9.18 s-1 for NADH (for FprA with FMN as cofactor, using Fe(III)-EDTA as electron acceptor); Pseudomonas putida [Yeom 2009a]
- 9.6 s-1 for NADH (pH 7.0, 15°C, recombinant chimeric enzyme, diaphorase activity); Spinacia oleracea [Aliverti 2004]
- 90 s-1 for reduced ferredoxin (native enzyme, pH 8.0, 30°C); Chlamydomonas reinhardtii [Decottignies 2003]
- 90-174 s-1 for reduced ferredoxin; Chlamydomonas reinhardtii [Ceccarelli 2004]
- 90.3 s-1 for reduced flavodoxin mutant W57K (using cytochrome c as electron acceptor, for mutant W57K); Anabaena sp. [Goni 2008]
- 930 s-1 for NADPH (with ferricyanide as cosubstrate, at pH 7.0 and 25°C); Bacillus subtilis [Seo 2014]
- 95.5 s-1 for NADPH (mutant DELTAW248, pH 8.0, 30°C); Escherichia coli [Musumeci 2011]
- 99 s-1 for NADPH (mutant with an insertion of the iloop of Pisum sativum enzyme plus deletion of residue W248, pH 8.0, 30°C); Escherichia coli [Musumeci 2011]

kcat/KM:
- 0.000000064 mM-1 s-1 for NADPH (pH 7.4, 25°C, recombinant enzyme); Cryptosporidium parvum [Lei 2010]
- 0.000000064 mM-1 s-1 for NADPH (pH 8.2, 25°C, recombinant enzyme); Cryptosporidium parvum [Lei 2010]
- 0.0000009 mM-1 s-1 for NADPH (pH 6.8, 25°C, recombinant enzyme); Cryptosporidium parvum [Lei 2010]
- 0.0002 mM-1 s-1 for NADPH (mutant T155G/A160T/S223D/L263P/R264P/G265P, called AMP1PP5); Anabaena sp. [Peregrina 2009]
- 0.0004 mM-1 s-1 for NADH (mutant T155G/A160T/S223D/Y235F/L263P/R264P/G265P, called AMP2PP5); Anabaena sp. [Peregrina 2009]
- 0.006 mM-1 s-1 for NADH (mutant T155G/A160T/S223D/L263P/R264P/G265P, called AMP1PP5); Anabaena sp. [Peregrina 2009]
- 0.2 mM-1 s-1 for NADH (wild type enzyme of Anabaena sp.); Anabaena sp. [Peregrina 2009]
- 0.5 mM-1 s-1 for NADH (wild-type, pH 8.0, 30°C); Pisum sativum [Musumeci 2011]
- 0.6 mM-1 s-1 for NADH (mutant lacking the beta-hairpin, pH 8.0, 30°C); Pisum sativum [Musumeci 2011]
- 0.8 mM-1 s-1 for NADH (mutant T155G/A160T/L263P, called PP3); Anabaena sp. [Peregrina 2009]
- 0.8 mM-1 s-1 for NADH (mutant with additional tryptophan residue at the C-terminus, pH 8.0, 30°C); Pisum sativum [Musumeci 2011]
- 1 mM-1 s-1 for NADH (pH 8.0, temperature not specified in the publication); Xanthomonas axonopodis [Tondo 2011]
- 1.4 mM-1 s-1 for NADH (mutant T155G/A160T/L263P/R264P/G265P, called PP5); Anabaena sp. [Peregrina 2009]
- 1.6 mM-1 s-1 for N-(1-oxo-1lambda5,2,4-benzotriazin-3-yl)acetamide (pH 7.4, 25°C); Plasmodium falciparum [Nemeikaite-Ceniene 2020]
- 1000 mM-1 s-1 for NADPH (for FprA in a flavin free assay, using 2,6-dichlorophenolindophenol as electron acceptor); Pseudomonas putida [Yeom 2009b]
- 1010 mM-1 s-1 for flavodoxin (using cytochrome c as electron acceptor, for mutant W57K); Anabaena sp. [Goni 2008]
- 1060 mM-1 s-1 for NADH (for FprA with FMN as cofactor, using Fe(III)-EDTA as electron acceptor); Pseudomonas putida [Yeom 2009a]
- 1060 mM-1 s-1 for NADH (for FprB with FAD as cofactor, using Fe(III)-EDTA as electron acceptor); Pseudomonas putida [Yeom 2009a]
- 10700 mM-1 s-1 for oxidized ferredoxin (mutant with an insertion of the iloop of Pisum sativum enzyme, pH 8.0, 30°C); Escherichia coli [Musumeci 2011]
- 110 mM-1 s-1 for NADH (for FprA in a flavin free assay, using Fe(III)-EDTA as electron acceptor); Pseudomonas putida [Yeom 2009a]
- 110 mM-1 s-1 for NADH (for FprA in a flavin free assay, using K3Fe(CN)6 as electron acceptor); Pseudomonas putida [Yeom 2009b]
- 11000 mM-1 s-1 for NADPH (for FprB in a cytochrome c assay, using Pseudomonas putida [2Fe-2S]-ferredoxin FdA as electron acceptor); Pseudomonas putida [Yeom 2009b]
- 1130 mM-1 s-1 for NADPH (for FprB in a flavin free assay, using K3Fe(CN)6 as electron acceptor); Pseudomonas putida [Yeom 2009b]
- 11300 mM-1 s-1 for NADPH (pH 8.0, temperature not specified in the publication); Xanthomonas axonopodis [Tondo 2011]
- 1140 mM-1 s-1 for NADPH (for FprB in a flavin free assay, using 2,6-dichlorophenolindophenol as electron acceptor); Pseudomonas putida [Yeom 2009b]
- 11510 mM-1 s-1 for NADPH (for FprA in a cytochrome c assay, using Pseudomonas putida flavodoxin Fld as electron acceptor); Pseudomonas putida [Yeom 2009b]
- 1170 mM-1 s-1 for NADH (for FprB in a flavin free assay, using Fe(III)-EDTA as electron acceptor); Pseudomonas putida [Yeom 2009a]
- 1190 mM-1 s-1 for NADPH (for FprA with FAD as cofactor, using Fe(III)-citrate as electron acceptor); Pseudomonas putida [Yeom 2009a]
- 12.5 mM-1 s-1 for reduced ferredoxin (pH 8.0, 25°C); Escherichia coli [Wan 2002]
- 1200 mM-1 s-1 for NADPH (using cytochrome c as electron acceptor); Plasmodium falciparum [Balconi 2009]
- 12640 mM-1 s-1 for ferricytochrome c (mutant with an extended N-terminal region to include the EAxxPA motif of maize, pH 7.5, temperature not specified in the publication); Triticum aestivum [Bowsher 2011]
- 12830 mM-1 s-1 for ferricytochrome c (mutant bearing an N-terminal region with the full wheat KISKK domain, pH 7.5, temperature not specified in the publication); Triticum aestivum [Bowsher 2011]
- 130 mM-1 s-1 for NADH (for FprA in a cytochrome c assay, using Pseudomonas putida flavodoxin Fld as electron acceptor); Pseudomonas putida [Yeom 2009b]
- 1300 mM-1 s-1 for NADPH (using 2-(4-iodophenyl)-3-(4-nitrophenyl)-5-phenyltetrazolium chloride as electron acceptor); Plasmodium falciparum [Balconi 2009]
- 1320 mM-1 s-1 for NADPH (for FprA in a flavin free assay, using Fe(III)-EDTA as electron acceptor); Pseudomonas putida [Yeom 2009a]
- 13500 mM-1 s-1 for NADPH (wild type enzyme of Anabaena sp.); Anabaena sp. [Peregrina 2009]
- 1370 mM-1 s-1 for NADPH (for FprA in a cytochrome c assay, using Pseudomonas putida [2Fe-2S]-ferredoxin FdA as electron acceptor); Pseudomonas putida [Yeom 2009b]
- 15 mM-1 s-1 for NADH (mutant with an insertion of the iloop of Pisum sativum enzyme plus deletion of residue W248, pH 8.0, 30°C); Escherichia coli [Musumeci 2011]
- 1500 mM-1 s-1 for NADPH (mutant T155G/A160T/L263P/R264P/G265P, called PP5); Anabaena sp. [Peregrina 2009]
- 15000 mM-1 s-1 for NADPH (with 2 mM ferricyanide in 20 mM HEPES-NaOH buffer, at pH 7.0 and 25°C); Chlorobaculum tepidum [Seo 2018]
- 1570 mM-1 s-1 for NADPH (for FprA in a flavin free assay, using Fe(III)-citrate as electron acceptor); Pseudomonas putida [Yeom 2009a]
- 16300 mM-1 s-1 for oxidized ferredoxin (wild-type, pH 8.0, 30°C); Escherichia coli [Musumeci 2011]
- 1680 mM-1 s-1 for NADPH (for FprA with FMN as cofactor, using Fe(III)-EDTA as electron acceptor); Pseudomonas putida [Yeom 2009a]
- 170 mM-1 s-1 for NADH (for FprA in a cytochrome c assay, using Pseudomonas putida [2Fe-2S]-ferredoxin FdB as electron acceptor); Pseudomonas putida [Yeom 2009b]
- 1700 mM-1 s-1 for NADPH (mutant with additional tryptophan residue at the C-terminus, pH 8.0, 30°C); Pisum sativum [Musumeci 2011]
- 17000 mM-1 s-1 for NADPH (for FprB with FMN as cofactor, using Fe(III)-citrate as electron acceptor); Pseudomonas putida [Yeom 2009a]
- 17100 mM-1 s-1 for NADPH (mutant lacking the beta-hairpin, pH 8.0, 30°C); Pisum sativum [Musumeci 2011]
- 18 mM-1 s-1 for 3-amino-1,4-dioxo-1lambda5,4lambda5-quinoxaline-2-carbonitrile (pH 7.4, 25°C); Plasmodium falciparum [Nemeikaite-Ceniene 2020]
- 1860 mM-1 s-1 for NADH (for FprB in a cytochrome c assay, using Pseudomonas putida flavodoxin Fld as electron acceptor); Pseudomonas putida [Yeom 2009b]
- 18940 mM-1 s-1 for ferricytochrome c (mutant bearing a lysine to glutamine mutation in the second lysine residue of the KISKK domain, pH 7.5, temperature not specified in the publication); Triticum aestivum [Bowsher 2011]
- 19 mM-1 s-1 for FMNH2 (pH 8.0, 25°C); Escherichia coli [Wan 2002]
- 20 mM-1 s-1 for NADPH (in an assay using K3Fe(CN)6 as electron acceptor for mutant H286L); Plasmodium falciparum [Crobu 2009]
- 200 mM-1 s-1 for flavodoxin (using cytochrome c as electron acceptor, for mutant W57E); Anabaena sp. [Goni 2008]
- 2000 mM-1 s-1 for NADPH (with 2,6-dichlorophenolindophenol as cosubstrate, at pH 7.0 and 25°C); Arabidopsis thaliana [Koskela 2018]
- 2090 mM-1 s-1 for NADPH (for FprB in a flavin free assay, using Fe(III)-citrate as electron acceptor); Pseudomonas putida [Yeom 2009a]
- 2380 mM-1 s-1 for flavodoxin (using cytochrome c as electron acceptor, for mutant I59A); Anabaena sp. [Goni 2008]
- 24500 mM-1 s-1 for NADPH (wild-type, pH 8.0, 30°C); Pisum sativum [Musumeci 2011]
- 26 mM-1 s-1 for N-(1,4-dioxo-1lambda5,2,4lambda5-benzotriazin-3-yl)-1,1,1-trifluoromethanesulfonamide (pH 7.4, 25°C); Plasmodium falciparum [Nemeikaite-Ceniene 2020]
- 2690 mM-1 s-1 for NADH (for FprB with FMN as cofactor, using Fe(III)-EDTA as electron acceptor); Pseudomonas putida [Yeom 2009a]
- 2770 mM-1 s-1 for flavodoxin (using cytochrome c as electron acceptor, for mutant I92E); Anabaena sp. [Goni 2008]
- 2870 mM-1 s-1 for NADH (for FprA with FMN as cofactor, using Fe(III)-citrate as electron acceptor); Pseudomonas putida [Yeom 2009a]
- 30 mM-1 s-1 for NADH (for FprA in a flavin free assay, using Fe(III)-citrate as electron acceptor); Pseudomonas putida [Yeom 2009a]
- 3050 mM-1 s-1 for NADPH (for FprA in a cytochrome c assay, using Pseudomonas putida [4Fe-4S]-ferredoxin FdxA as electron acceptor); Pseudomonas putida [Yeom 2009b]
- 3090 mM-1 s-1 for flavodoxin (using cytochrome c as electron acceptor, for mutant I59E); Anabaena sp. [Goni 2008]
- 3130 mM-1 s-1 for NADH (for FprB with FAD as cofactor, using Fe(III)-citrate as electron acceptor); Pseudomonas putida [Yeom 2009a]
- 3150 mM-1 s-1 for flavodoxin (using cytochrome c as electron acceptor, for mutant I92A); Anabaena sp. [Goni 2008]
- 3150 mM-1 s-1 for NADPH (in an assay using 2,6-dichlorophenolindophenol as electron acceptor for mutant H286Q); Plasmodium falciparum [Crobu 2009]
- 31710 mM-1 s-1 for ferricytochrome c (mutant bearing a lysine to glutamine mutation in the first lysine residue of the KISKK domain, pH 7.5, temperature not specified in the publication); Triticum aestivum [Bowsher 2011]
- 3230 mM-1 s-1 for NADPH (for FprA in a flavin free assay, using K3Fe(CN)6 as electron acceptor); Pseudomonas putida [Yeom 2009b]
- 3270 mM-1 s-1 for NADH (for FprB in a flavin free assay, using Fe(III)-citrate as electron acceptor); Pseudomonas putida [Yeom 2009a]
- 3300 mM-1 s-1 for NADPH (in an assay using K3Fe(CN)6 as electron acceptor for mutant H286Q); Plasmodium falciparum [Crobu 2009]
- 33000 mM-1 s-1 for NADPH (mutant with an insertion of the iloop of Pisum sativum enzyme plus deletion of residue W248, pH 8.0, 30°C); Escherichia coli [Musumeci 2011]
- 33330 mM-1 s-1 for ferricytochrome c (wild-type, pH 7.5, temperature not specified in the publication); Triticum aestivum [Bowsher 2011]
- 3400 mM-1 s-1 for NADPH (enzyme in soluble extract, with oxidized 2,6-dichlorophenolindophenol as cosubstrate, at pH 8.0, temperature not specified in the publication); Agarophyton chilense [Vorphal 2017]
- 34100 mM-1 s-1 for oxidized ferredoxin (wild-type, pH 8.0, 30°C); Pisum sativum [Musumeci 2011]
- 350 mM-1 s-1 for flavodoxin (using cytochrome c as electron acceptor, for mutant I59E/I92E); Anabaena sp. [Goni 2008]
- 3500 mM-1 s-1 for NADPH (in an assay using K3Fe(CN)6 as electron acceptor); Plasmodium falciparum [Crobu 2009]
- 36300 mM-1 s-1 for oxidized ferredoxin (mutant lacking the beta-hairpin, pH 8.0, 30°C); Pisum sativum [Musumeci 2011]
- 3700 mM-1 s-1 for ferricytochrome c (mutant bearing a truncated N-terminal domain beginning after the KISKK domain, pH 7.5, temperature not specified in the publication); Triticum aestivum [Bowsher 2011]
- 3720 mM-1 s-1 for NADPH (for FprB in a cytochrome c assay, using Pseudomonas putida flavodoxin Fld as electron acceptor); Pseudomonas putida [Yeom 2009b]
- 37700 mM-1 s-1 for oxidized Fdx2 (pH 7.5, 25°C); Chlamydomonas reinhardtii [Terauchi 2009]
- 38 mM-1 s-1 for 1,4-dioxo-7-(trifluoromethoxy)-1lambda5,2,4lambda5-benzotriazin-3-amine (pH 7.4, 25°C); Plasmodium falciparum [Nemeikaite-Ceniene 2020]
- 39800 mM-1 s-1 for NADPH (mutant DELTAW248, pH 8.0, 30°C); Escherichia coli [Musumeci 2011]
- 39800 mM-1 s-1 for oxidized ferredoxin (mutant with additional tryptophan residue at the C-terminus, pH 8.0, 30°C); Pisum sativum [Musumeci 2011]
- 4.3 mM-1 s-1 for 1-oxo-1lambda5,2,4-benzotriazine (pH 7.4, 25°C); Plasmodium falciparum [Nemeikaite-Ceniene 2020]
- 45 mM-1 s-1 for NADPH (in an assay using 2,6-dichlorophenolindophenol as electron acceptor for mutant H286K); Plasmodium falciparum [Crobu 2009]
- 450 mM-1 s-1 for flavodoxin (using cytochrome c as electron acceptor, for mutant I59A/I92A); Anabaena sp. [Goni 2008]
- 4520 mM-1 s-1 for ferricytochrome c (mutant bearing lysine to glutamine mutations in the second and third lysine residues of the KISKK domain, pH 7.5, temperature not specified in the publication); Triticum aestivum [Bowsher 2011]
- 45750 mM-1 s-1 for NADPH (pH 7.0, 25°C, recombinant mutant Y50W); Bacillus subtilis [Seo 2015b]
- 4590 mM-1 s-1 for NADPH (for FprB in a cytochrome c assay, using Pseudomonas putida [4Fe-4S]-ferredoxin FdxA as electron acceptor); Pseudomonas putida [Yeom 2009b]
- 4600 mM-1 s-1 for NADPH (wild-type, pH 8.0, 30°C); Escherichia coli [Musumeci 2011]
- 4630 mM-1 s-1 for NADH (for FprB in a cytochrome c assay, using Pseudomonas putida [4Fe-4S]-ferredoxin FdxA as electron acceptor); Pseudomonas putida [Yeom 2009b]
- 48 mM-1 s-1 for methyl (1,4-dioxo-1lambda5,2,4lambda5-benzotriazin-3-yl)carbamate (pH 7.4, 25°C); Plasmodium falciparum [Nemeikaite-Ceniene 2020]
- 49 mM-1 s-1 for NADPH (in an assay using 2,6-dichlorophenolindophenol as electron acceptor for mutant H286A); Plasmodium falciparum [Crobu 2009]
- 500 mM-1 s-1 for oxidized ferredoxin (mutant with an insertion of the iloop of Pisum sativum enzyme plus deletion of residue W248, pH 8.0, 30°C); Escherichia coli [Musumeci 2011]
- 51370 mM-1 s-1 for NADPH (pH 7.0, 25°C, recombinant wild-type enzyme); Bacillus subtilis [Seo 2015b]
- 530 mM-1 s-1 for NADPH (for FprA in a cytochrome c assay, using Pseudomonas putida [2Fe-2S]-ferredoxin FdB as electron acceptor); Pseudomonas putida [Yeom 2009b]
- 540 mM-1 s-1 for NADH (for FprB in a cytochrome c assay, using Pseudomonas putida [2Fe-2S]-ferredoxin FdB as electron acceptor); Pseudomonas putida [Yeom 2009b]
- 550 mM-1 s-1 for NADH (for FprA with FAD as cofactor, using Fe(III)-EDTA as electron acceptor); Pseudomonas putida [Yeom 2009a]
- 6040 mM-1 s-1 for NADPH (for FprA with FMN as cofactor, using Fe(III)-citrate as electron acceptor); Pseudomonas putida [Yeom 2009a]
- 62 mM-1 s-1 for N-(1,4-dioxo-1lambda5,2,4lambda5-benzotriazin-3-yl)acetamide (pH 7.4, 25°C); Plasmodium falciparum [Nemeikaite-Ceniene 2020]
- 6400 mM-1 s-1 for NADPH (mutant T155G/A160T/L263P, called PP3); Anabaena sp. [Peregrina 2009]
- 6440 mM-1 s-1 for oxidized ferredoxin (pH 7.5, 25°C); Chlamydomonas reinhardtii [Terauchi 2009]
- 6730 mM-1 s-1 for NADH (for FprB in a cytochrome c assay, using Pseudomonas putida [2Fe-2S]-ferredoxin FdA as electron acceptor); Pseudomonas putida [Yeom 2009b]
- 680 mM-1 s-1 for NADH (for FprB in a flavin free assay, using 2,6-dichlorophenolindophenol as electron acceptor); Pseudomonas putida [Yeom 2009b]
- 6800 mM-1 s-1 for NADPH (mutant with an insertion of the iloop of Pisum sativum enzyme, pH 8.0, 30°C); Escherichia coli [Musumeci 2011]
- 690 mM-1 s-1 for flavodoxin (using cytochrome c as electron acceptor, for mutant W57R); Anabaena sp. [Goni 2008]
- 6900 mM-1 s-1 for NADPH (enzyme in PBS, with oxidized 2,6-dichlorophenolindophenol as cosubstrate, at pH 8.0, temperature not specified in the publication); Agarophyton chilense [Vorphal 2017]
- 7.9 mM-1 s-1 for N-(1,4-dioxo-1lambda5,2,4lambda5-benzotriazin-3-yl)methanesulfonamide (pH 7.4, 25°C); Plasmodium falciparum [Nemeikaite-Ceniene 2020]
- 70 mM-1 s-1 for NADH (for FprA in a cytochrome c assay, using Pseudomonas putida [4Fe-4S]-ferredoxin FdxA as electron acceptor); Pseudomonas putida [Yeom 2009b]
- 700 mM-1 s-1 for flavodoxin (using cytochrome c as electron acceptor); Anabaena sp. [Goni 2008]
- 7090 mM-1 s-1 for NADH (for FprB with FMN as cofactor, using Fe(III)-citrate as electron acceptor); Pseudomonas putida [Yeom 2009a]
- 720 mM-1 s-1 for NADPH (for FprB with FAD as cofactor, using Fe(III)-EDTA as electron acceptor); Pseudomonas putida [Yeom 2009a]
- 740 mM-1 s-1 for oxidized ferredoxin (mutant DELTAW248, pH 8.0, 30°C); Escherichia coli [Musumeci 2011]
- 750 mM-1 s-1 for NADPH (in an assay using 2,6-dichlorophenolindophenol as electron acceptor); Plasmodium falciparum [Crobu 2009]
- 76.3 mM-1 s-1 for Fe(III)-EDTA (in the presence of 0.15 mM Fe(III)-EDTA, in the absence of free flavin, in 50 mM sodium phosphate (pH 7.0), at 25°C); Escherichia coli [Takeda 2010]
- 770 mM-1 s-1 for NADPH (for FprB in a cytochrome c assay, using Pseudomonas putida [2Fe-2S]-ferredoxin FdB as electron acceptor); Pseudomonas putida [Yeom 2009b]
- 770 mM-1 s-1 for NADPH (for FprB with FMN as cofactor, using Fe(III)-EDTA as electron acceptor); Pseudomonas putida [Yeom 2009a]
- 8 mM-1 s-1 for NADH (mutant DELTAW248, pH 8.0, 30°C); Escherichia coli [Musumeci 2011]
- 8.9 mM-1 s-1 for 1,4-dioxo-2-(trifluoromethyl)-1lambda5,4lambda5-quinoxaline (pH 7.4, 25°C); Plasmodium falciparum [Nemeikaite-Ceniene 2020]
- 800 mM-1 s-1 for NADH (mutant T155G/A160T/L263P/Y303S, called PP3CT); Anabaena sp. [Peregrina 2009]
- 8000 mM-1 s-1 for Ferredoxin (Plasmodium falciparum ferredoxin PfFd is tested;using cytochrome c as electron acceptor); Plasmodium falciparum [Balconi 2009]
- 840 mM-1 s-1 for NADPH (for FprA with FAD as cofactor, using Fe(III)-EDTA as electron acceptor); Pseudomonas putida [Yeom 2009a]
- 85 mM-1 s-1 for NADPH (in an assay using K3Fe(CN)6 as electron acceptor for mutant H286A); Plasmodium falciparum [Crobu 2009]

References:
[Sancho 1988] Sancho, J.; Peleato, M.L.; Gomez-Moreno, C.; Edmondson, D.E. Purification and properties of ferredoxin-NADP+ oxidoreductase from the nitrogen-fixing cyanobacteria Anabaena variabilis (1988), Arch. Biochem. Biophys., 260, 200-207.
[Pueyo 1989] Pueyo, J.J.; Sancho, J.; Edmondson, D.E.; Gomez-Moreno, C. Preparation and properties of a cross-linked complex between ferredoxin-NADP+ reductase and flavodoxin (1989), Eur. J. Biochem., 183, 539-544.
[Wan 2002] Wan, J.T.; Jarrett, J.T. Electron acceptor specificity of ferredoxin (flavodoxin):NADP+ oxidoreductase from Escherichia coli (2002), Arch. Biochem. Biophys., 406, 116-126.
[Seo 2004] Seo, D.; Kamino, K.; Inoue, K.; Sakurai, H. Purification and characterization of ferredoxin-NADP+ reductase encoded by Bacillus subtilis yumC (2004), Arch. Microbiol., 182, 80-89.
[Nogues 2004] Nogues, I.; Tejero, J.; Hurley, J.K.; Paladini, D.; Frago, S.; Tollin, G.; Mayhew, S.G.; Gomez-Moreno, C.; Ceccarelli, E.A.; Carrillo, N.; Medina, M. Role of the C-terminal tyrosine of ferredoxin-nicotinamide adenine dinucleotide phosphate reductase in the electron transfer processes with its protein partners ferredoxin and flavodoxin (2004), Biochemistry, 43, 6127-6137.
[Aliverti 2004] Aliverti, A.; Pandini, V.; Zanetti, G. Domain exchange between isoforms of ferredoxin-NADP+ reductase produces a functional enzyme (2004), Biochim. Biophys. Acta, 1696, 93-101.
[Ceccarelli 2004] Ceccarelli, E.A.; Arakaki, A.K.; Cortez, N.; Carrillo, N. Functional plasticity and catalytic efficiency in plant and bacterial ferredoxin-NADP(H) reductases (2004), Biochim. Biophys. Acta, 1698, 155-165.
[Fischer 2002] Fischer, F.; Raimondi, D.; Aliverti, A.; Zanetti, G. Mycobacterium tuberculosis FprA, a novel bacterial NADPH-ferredoxin reductase (2002), Eur. J. Biochem., 269, 3005-3013.
[Faro 2002] Faro, M.; Frago, S.; Mayoral, T.; Hermoso, J.A.; Sanz-Aparicio, J.; Gomez-Moreno, C.; Medina, M. Probing the role of glutamic acid 139 of Anabaena ferredoxin-NADP+ reductase in the interaction with substrates (2002), Eur. J. Biochem., 269, 4938-4947.
[Carrillo 2003] Carrillo, N.; Ceccarelli, E.A. Open questions in ferredoxin-NADP+ reductase catalytic mechanism (2003), Eur. J. Biochem., 270, 1900-1915.
[Teshima 2003] Teshima, K.; Fujita, S.; Hirose, S.; Nishiyama, D.; Kurisu, G.; Kusunoki, M.; Kimata-Ariga, Y.; Hase, T. A ferredoxin Arg-Glu pair important for efficient electron transfer between ferredoxin and ferredoxin-NADP(+) reductase (2003), FEBS Lett., 546, 189-194.
[Bittel 2003] Bittel, C.; Tabares, L.C.; Armesto, M.; Carrillo, N.; Cortez, N. The oxidant-responsive diaphorase of Rhodobacter capsulatus is a ferredoxin (flavodoxin)-NADP(H) reductase (2003), FEBS Lett., 553, 408-412.
[Decottignies 2003] Decottignies, P.; Flesch, V.; Gerard-Hirne, C.; Le Marechal, P. Role of positively charged residues in Chlamydomonas reinhardtii ferredoxin-NADP+-reductase (2003), Plant Physiol. Biochem., 41, 637-642.
[Catalano-Dupuy 2006] Catalano-Dupuy, D.L.; Orecchia, M.; Rial, D.V.; Ceccarelli, E.A. Reduction of the pea ferredoxin-NADP(H) reductase catalytic efficiency by the structuring of a carboxyl-terminal artificial metal binding site (2006), Biochemistry, 45, 13899-13909.
[Pandini 2006] Pandini, V.; Caprini, G.; Tedeschi, G.; Seeber, F.; Zanetti, G.; Aliverti, A. Roles of the species-specific subdomain and the N-terminal peptide of Toxoplasma gondii ferredoxin-NADP+ reductase in ferredoxin binding (2006), Biochemistry, 45, 3563-3571.
[Thomsen-Ziegler 2004] Thomsen-Ziegler, N.; Pandini, V.; Caprini, G.; aliverti, A.; Cramer, J.; Selzer, P.M.; Zanetti, G.; Seeber, F. A single in vivo-selected point mutation in the active center of Toxoplasma gondii ferredoxin-NADP+ reductase leads to an inactive enzyme with greatly enhanced affinity for ferredoxin (2004), FEBS Lett., 576, 375-380.
[Goni 2008] Goni, G.; Serrano, A.; Frago, S.; Hervas, M.; Peregrina, J.R.; De la Rosa, M.A.; Gomez-Moreno, C.; Navarro, J.A.; Medina, M. Flavodoxin-mediated electron transfer from photosystem I to ferredoxin-NADP+ reductase in Anabaena: role of flavodoxin hydrophobic residues in protein-protein interactions (2008), Biochemistry, 47, 1207-1217.
[Peregrina 2009] Peregrina, J.R.; Herguedas, B.; Hermoso, J.A.; Martinez-Julvez, M.; Medina, M. Protein motifs involved in coenzyme interaction and enzymatic efficiency in anabaena ferredoxin-NADP+ reductase (2009), Biochemistry, 48, 3109-3119.
[Crobu 2009] Crobu, D.; Canevari, G.; Milani, M.; Pandini, V.; Vanoni, M.A.; Bolognesi, M.; Zanetti, G.; Aliverti, A. Plasmodium falciparum ferredoxin-NADP+ reductase His286 plays a dual role in NADP(H) binding and catalysis (2009), Biochemistry, 48, 9525-9533.
[Balconi 2009] Balconi, E.; Pennati, A.; Crobu, D.; Pandini, V.; Cerutti, R.; Zanetti, G.; Aliverti, A. The ferredoxin-NADP+ reductase/ferredoxin electron transfer system of Plasmodium falciparum (2009), FEBS J., 276, 3825-3836.
[Yeom 2009a] Yeom, J.; Jeon, C.O.; Madsen, E.L.; Park, W. Ferredoxin-NADP+ reductase from Pseudomonas putida functions as a ferric reductase (2009), J. Bacteriol., 191, 1472-1479.
[Yeom 2009b] Yeom, J.; Jeon, C.O.; Madsen, E.L.; Park, W. In vitro and in vivo interactions of ferredoxin-NADP+ reductases in Pseudomonas putida (2009), J. Biochem., 145, 481-491.
[Lei 2010] Lei, C.; Rider, S.D.; Wang, C.; Zhang, H.; Tan, X.; Zhu, G. The apicomplexan Cryptosporidium parvum possesses a single mitochondrial-type ferredoxin and ferredoxin:NADP+ reductase system (2010), Protein Sci., 19, 2073-2084.
[Takeda 2010] Takeda, K.; Sato, J.; Goto, K.; Fujita, T.; Watanabe, T.; Abo, M.; Yoshimura, E.; Nakagawa, J.; Abe, A.; Kawasaki, S.; Niimura, Y. Escherichia coli ferredoxin-NADP+ reductase and oxygen-insensitive nitroreductase are capable of functioning as ferric reductase and of driving the Fenton reaction (2010), Biometals, 23, 727-737.
[Bowsher 2011] Bowsher, C.G.; Eyres, L.M.; Gummadova, J.O.; Hothi, P.; McLean, K.J.; Munro, A.W.; Scrutton, N.S.; Hanke, G.T.; Sakakibara, Y.; Hase, T. Identification of N-terminal regions of wheat leaf ferredoxin NADP+ oxidoreductase important for interactions with ferredoxin (2011), Biochemistry, 50, 1778-1787.
[Musumeci 2011] Musumeci, M.A.; Botti, H.; Buschiazzo, A.; Ceccarelli, E.A. Swapping FAD binding motifs between plastidic and bacterial ferredoxin-NADP(H) reductases (2011), Biochemistry, 50, 2111-2122.
[Tondo 2011] Tondo, M.L.; Musumeci, M.A.; Delprato, M.L.; Ceccarelli, E.A.; Orellano, E.G. Structural-functional characterization and physiological significance of ferredoxin-NADP reductase from Xanthomonas axonopodis pv. citri (2011), PLoS ONE, 6, e27124.
[Bortolotti 2014] Bortolotti, A.; Sanchez-Azqueta, A.; Maya, C.M.; Velazquez-Campoy, A.; Hermoso, J.A.; Medina, M.; Cortez, N. The C-terminal extension of bacterial flavodoxin-reductases: involvement in the hydride transfer mechanism from the coenzyme (2014), Biochim. Biophys. Acta, 1837, 33-43.
[Seo 2015b] Seo, D.; Naito, H.; Nishimura, E.; Sakurai, T. Replacement of Tyr50 stacked on the si-face of the isoalloxazine ring of the flavin adenine dinucleotide prosthetic group modulates Bacillus subtilis ferredoxin-NADP+ oxidoreductase activity toward NADPH (2015), Photosynth. Res., 125, 321-328 .
[Vorphal 2017] Vorphal, M.A.; Bruna, C.; Wandersleben, T.; Dagnino-Leone, J.; Lobos-Gonzalez, F.; Uribe, E.; Martinez-Oyanedel, J.; Bunster, M. Molecular and functional characterization of ferredoxin NADP(H) oxidoreductase from Gracilaria chilensis and its complex with ferredoxin (2017), Biol. Res., 50, 39 .
[Seo 2018] Seo, D.; Asano, T. C-terminal residues of ferredoxin-NAD(P)+ reductase from Chlorobaculum tepidum are responsible for reaction dynamics in the hydride transfer and redox equilibria with NADP+/NADPH (2018), Photosynth. Res., 136, 275-290 .
[Koskela 2018] Koskela, M.M.; Dahlstroem, K.M.; Goni, G.; Lehtimaeki, N.; Nurmi, M.; Velazquez-Campoy, A.; Hanke, G.; Boelter, B.; Salminen, T.A.; Medina, M.; Mulo, P. Arabidopsis FNRL protein is an NADPH-dependent chloroplast oxidoreductase resembling bacterial ferredoxin-NADP+ reductases (2018), Physiol. Plant., 162, 177-190 .
[Seo 2014] Seo, D.; Asano, T.; Komori, H.; Sakurai, T. Role of the C-terminal extension stacked on the re-face of the isoalloxazine ring moiety of the flavin adenine dinucleotide prosthetic group in ferredoxin-NADP+ oxidoreductase from Bacillus subtilis (2014), Plant Physiol. Biochem., 81, 143-148 .
[Terauchi 2009] Terauchi, A.M.; Lu, S.-F.; Zaffagnini, M.; Tappa, S.; Hirasawa, M.; Tripathy, J.N.; Knaff, D.B.; Farmer, P.J.; Lemaire, S.D.; Hase, T.; Merchant, S.S. Pattern of expression and substrate specificity of chloroplast ferredoxins from Chlamydomonas reinhardtii (2009), J. Biol. Chem., 284, 25867-25878 .
[Ittarat 2021] Ittarat, W.; Sato, T.; Kitashima, M.; Sakurai, H.; Inoue, K.; Seo, D. Rubredoxin from the green sulfur bacterium Chlorobaculum tepidum donates a redox equivalent to the flavodiiron protein in an NAD(P)H dependent manner via ferredoxin-NAD(P)+ oxidoreductase (2021), Arch. Microbiol., 203, 799-808 .
[Nemeikaite-Ceniene 2020] Nemeikaite-Ceniene, A.; Sarlauskas, J.; Miseviciene, L.; Maroziene, A.; Jonusiene, V.; Lesanavicius, M.; Cenas, N. Aerobic cytotoxicity of aromatic N-oxides the role of NAD(P)H quinone oxidoreductase (NQO1) (2020), Int. J. Mol. Sci., 21, 8754 .